Text mining of the figure suggests these Homo sapiens genes: MTOR, INS, GRB10, GRB2, IRS1, TSC2, TSC1, PDK1, TBC1D7, PTEN, RHEB, RICTOR, DEPTOR, SGK1, RHO, EIF4E

Caption: Human mTOR pathway. The orange boxes represent the targets that staurosporine (molecule ID: AICD00516) can act upon, and then we marked the relevant activity data next to these targets.
Paper: AICD: an integrated anti-inflammatory compounds database for drug discovery. Kun Wang, et al. Sci Rep. 2019;9:7737. PMC6533287, F5
Pathway figure: Human mTOR pathway
